MNXR113179: LysW:L-2-aminoadipate ligase (ADP-forming)

Reaction: alpha-Aminoadipate carrier protein LysW + L-2-aminoadipate + ATP = C-terminal-gamma-L-glutamyl-L-2-aminoadipate group + ADP + phosphate
Not balanced or not checked.
Compounds:
- alpha-Aminoadipate carrier protein LysW (MNXM10647; keggC:C19885), C5H8NO4*, charge 0, SMILES [*]N[C@@H](CCC(=O)O)C(=O)O
- L-2-aminoadipate (MNXM1368894; chebi:58672), C6H10NO4, charge -1, SMILES [NH3+][C@@H](CCCC(=O)[O-])C(=O)[O-]
- ATP (MNXM3; chebi:30616), C10H12N5O13P3, charge -4, SMILES NC1=NC=NC2=C1N=CN2[C@@H]1O[C@H](COP(=O)([O-])OP(=O)([O-])OP(=O)([O-])[O-])[C@@H](O)[C@H]1O
- C-terminal-gamma-L-glutamyl-L-2-aminoadipate group (MNXM12152; chebi:78503), C11H14N2O7*, charge -3, SMILES [*]N[C@@H](CCC(=O)N[C@@H](CCCC(=O)[O-])C(=O)[O-])C(=O)[O-]
- ADP (MNXM40333; chebi:456216), C10H12N5O10P2, charge -3, SMILES NC1=NC=NC2=C1N=CN2[C@@H]1O[C@H](COP(=O)([O-])OP(=O)([O-])[O-])[C@@H](O)[C@H]1O
- phosphate (MNXM9; chebi:43474), HO4P, charge -2, SMILES [H]OP(=O)([O-])[O-]
EC numbers: 6.3.2.-; 6.3.2.43 ([amino-group carrier protein]--L-2-aminoadipate ligase)

The same reaction in each source database:
- KEGG R09775 (LysW:L-2-aminoadipate ligase (ADP-forming); [lysine-biosynthesis-protein LysW]-C-terminal-L-glutamate:L-2-aminoadipate ligase (ADP-forming)): L-2-Aminoadipate + alpha-Aminoadipate carrier protein LysW + ATP <=> LysW-gamma-L-alpha-aminoadipate + ADP + Orthophosphate
- ModelSEED rxn16617 (LysW:L-2-aminoadipate ligase (ADP-forming); R09775): ATP + L-2-Aminoadipate + alpha-Aminoadipate carrier protein LysW = ADP + Phosphate + H+ + LysW-gamma-L-alpha-aminoadipate
